PM2.5 leads to adverse pregnancy outcomes by inducing trophoblast oxidative stress and mitochondrial apoptosis via KLF9/CYP1A1 transcriptional axis.
Source: Biofactoid, through Pathway Commons. Organism: Homo sapiens.
These relations were computed from reaction records, so a cited paper may support only one of the underlying steps.

Binary relations derived from the pathway's reactions:
- variculatriene A affects KLF9.

Genes (1): KLF9
Small molecules (1): variculatriene A